Pathway figure: Proposed mechanism for thrombin-stimulated glioblastoma cell proliferation
Paper: The Ras-related Protein, Rap1A, Mediates Thrombin-stimulated, Integrin-dependent Glioblastoma Cell Proliferation and Tumor Growth. Jacqueline Sayyah, et al. J Biol Chem. 2014 Jun 20;289(25):17689-17698. PMC4067203, FIGURE 8

Caption: A proposed mechanism for thrombin-stimulated glioblastoma cell proliferation. Stimulation of G12/13-coupled PAR1 receptor with thrombin results in sustained Rap1 activation through RhoA and PLD. Active Rap1-induces formation of a complex containing RIAM and talin, resulting in talin recruitment to integrins and consequent inside-out β1 integrin activation, which stimulates integrin signaling to activate FAK and ERK1/2. Rap1 also interacts with B-Raf to activate ERK signaling, through an already established pathway (light arrows). The downstream result of this pathway is enhanced glioblastoma cell proliferation.
